# DNA endonuclease SAE2
KEGG ortholog K29248
Symbol: SAE2, COM1
EC: 3.1.-.-

## Pathways
- Homologous recombination (map03440)
